Schematic showing the effects of RBE on LPS-activated microglia
Rice bran derivatives alleviate microglia activation: possible involvement of MAPK pathway. Harsharan S. Bhatia, et al. J Neuroinflammation. 2016;13:148. PMC4908728, F8

Schematic showing the effects of RBE on LPS-activated microglia. Stimulation of Toll-like receptor (TLR)-4 by LPS resulted in a phosphorylation and thus activation of mitogen-activated protein kinases (MAPK) signal cascade as well as NF-kB pathway. RBE exerted its beneficial effects by interfering in the activation of key kinases in MAPK signaling cascade but failed to affect NF-kB pathway. These effects of RBE were corroborated by reduction in the levels of COX-2/mPGES-1 and hence PGE2 production. RBE also imparted its anti-inflammatory effects by reducing the expression of pro-inflammatory cytokines (M1 markers; IL-1β and TNF-α) and by counterbalancing the levels of anti-inflammatory cytokine (M2 marker; IL-10) in microglia. Moreover, these beneficial effects of RBE are possibly due to, at least in part, by reduction in free radical formation (8-isoprostane) in microglia

Candidate Homo sapiens genes, from OCR of the figure and alias matching: TLR4, IL1B, IL10, MYD88
